Candidate Homo sapiens genes, from OCR of the figure and alias matching: TRIM69, TICAM1, TLR4, IFNA1, IL1A, IL1B, IL18, STS, PYCARD, NLRP3

Caption: Noncanonical inflammasomes and caspase-4/5/11. In the noncanonical inflammasome pathway, lipopolysaccharide (LPS) from gram-negative bacteria activates the Toll-like receptor 4 (TLR4)–TIR-domain-containing adapter-inducing interferon (IFN)-β (TRIF) signaling pathway, leading to the upregulation of guanylate-binding proteins (GBPs) and immunity-related GTPases (IRGs) via the type I IFN pathway. GBPs and IRGs target outer membrane vesicles or bacterial and vacuolar membranes to facilitate the release of LPS into the cytoplasm. The binding of LPS to murine caspase-11 or human caspase-4/5 leads to the cleavage of gasdermin D, triggering pyroptosis and potassium (K+) efflux. This efflux of K+ activates the noncanonical NLRP3 inflammasome
Paper: Molecular mechanisms and regulation of inflammasome activation and signaling: sensing of pathogens and damage molecular patterns. Sagar R. Dubey, et al. Cell Mol Immunol. 2025 Oct 9;22(11). PMC12575685, F3
Pathway figure: Noncanonical inflammasomes and caspase-4/5/11
